(GlcN)1(Ino(acyl)-P)1 (cpd21599) in ModelSEED biochemistry

KEGG G00145

Formed in:
- Palmitoyl-CoA + (GlcN)1(Ino-P)1 <=> CoA + (GlcN)1(Ino(acyl)-P)1 (rxn31480)
Consumed in:
- Dolichyl phosphate D-mannose + (GlcN)1(Ino(acyl)-P)1 <=> Dolichyl phosphate + (GlcN)1(Ino(acyl)-P)1(Man)1 (rxn31481)